perfluorooctanesulfonamide (part 1 of 2)
Danio rerio, Comparative Toxicogenomics Database, MeSH C063900

Perfluorooctanesulfonamide results in decreased expression of mRNA:
- aagab, abca4b, abcc1, abcd3a, abcf2a, abhd17c, abhd3, abracl, abtb2a, acaca, acbd7, acot13, acp6, actl6a, actmap, actr1b, actr2a, adamts18, adamts2a, adar, adipor1a, adnp2b, adprs, aglb, ago3b, ahcyl2b, aida, aifm1, aip, akap12a, aldh1a2, aldh3a2a, alg12, alkbh6, ampd1, amph, anapc2, anapc5, and2, ank1b, ankrd10a, ankrd46b, ankrd55, anks1b, anln2, anp32b, anp32e, ap1s1, ap1s2, apc, apcs, api5, aqp3a, arcn1a, arf2a, arf3a, arf6a, arhgap11a, arhgdig, arl1, arl13a, arl14ep, arl2, arl3l1, arl6ip4, arpc1b, arpc2, arpc5a, arpc5b, arpp19a, arpp19b, asip2b, asnsd1, asph, asphd1, atat1, atf7ip, atg4a, atoh1c, atp1b2a, atp2a2b, atp2b1b, atxn2l, aurkaip1, b3galt6, b4galnt1b, banf1, bap1, basp1, bcl11ba, bcl11bb, bcl2l13, bcl6aa, bcl7ba, bhlhe23, blmh, borcs8, bpgm, brd7, brms1lb, brsk2a, bsnb, btd, btf3l4, bud13, bzw1a, c1ql3a, c1qtnf4, c2cd2l, c3a.3, cabp2a, cacng3b, cacng8b, calb2a, calb2b, calm1a, calm2a, calr, calr3a, calr3b, camk2d2, camta1a, capn9, casp3a, cbln2b, cbx1b, cbx5, ccdc25, ccdc43, ccdc51, ccdc88aa, ccdc9, ccl25b, ccnb1, cd7al, cd99l2, cdan1, cdc14ab, cdc27, cdc42, cdca5, cdca7a, cdh12a, cdh18a, cdh8, cdk1, cdk11b, cdk8, cdkl5, celf4 (PMID 39104825)
- cenps, cenpw, cep170bb, cetn2, cetn3, cfd, cgref1, chchd4a, chchd5, chchd6a, chd3, chd5, chd8, chid1, chmp5a, chmp6b, chmp7, chrac1, chst10, chst3b, ciao1, ciao2b, cib2, ckbb, ckmt2a, cks2, cldn15la, cldn7a, clp1, clta, cndp2, cnep1r1, cnih2, cnpy2, cnpy3, cnrip1a, col10a1a, col11a1a, col17a1a, col1a1a, col1a1b, col1a2, col6a2, col9a1a, colgalt1b, commd7, cops2, cops5, cops7a, copz1, coro1b, cox16, cpe, cplane2, cpsf2, cpsf3, cpt2, cpxm1a, crip2l, crx, crybb1l1, crybgx, crygm2d10, crygm2d11, crygm2d12, crygm2d13, crygm2d14, crygm2d15, crygm2d16, crygm2d17, crygm2d18, crygm2d19, crygm2d2, crygm2d20, crygm2d21, crygm2d3, crygm2d4, crygm2d5, crygm2d6, crygm2d7, crygm2d8, crygm2d9, crygm5, crygmxl2, csdc2a, csnk2a2b, cspg5b, csrnp2, cstf1, cstpp1, ctbp2a, ctnnbip1, ctnnbl1, cuedc1a, cul1a, cul2, cyb5a, cyb5r3, cygb1, cyp2r1, cyp4v2a, czib, dalrd3, dclre1a, dcp2, dcps, dcun1d5, ddi2, ddost, ddx39aa, ddx39ab, ddx39b, ddx3xb, ddx51, decr2, defbl1, denr, desi1a, dgcr8, dhfr, dhrs11b.1, dhrs11b.2, dhx29, dipk1c, dis3, dlx4a, dnajb11, dnajb6b, dnajc10, dnajc21, dnajc27, dnajc3b, dnajc8, dnase1l1, dnm1l, dnm3a, dnmt1, dohh, dpcd, dpysl4, dpysl5a, dr1, drg2, drosha, dtwd1, duox, dus4l, dusp11, dusp2, dusp23b (PMID 39104825)
- dync1i1b, dync1li2, dync2i2, dynll1, dynll2a, dynlrb1, dynlt3, dytn, eapp, ebpl, eci2, ecpas, ecrg4a, ecsit, edc4, eef1e1, efhd2, efr3bb, eftud2, eif1axb, eif1b, eif2ak2, eif4a1a, eif4a3, eif4e1c, eif4eb, eif4g3b, eipr1, elavl1a, elmo1, elob, elocb, elof1, elovl4b, emc1, eml6, enam, enoph1, epn1b, ergic1, erh, erlin1, erlin2, esd, esrrga, evi5l, ewsr1a, exosc2, exosc7, ezh2, fabp4b, fads2, fads6, fam110b, fam135a, fam184ab, fbxl14a, fbxo11a, fcf1, fdx2, fen1, fgfbp1a, fgfbp2b, firrm, fkbp16, fkbp7, fkbpl, fkrp, flii, flrt1b, flvcr1, fmnl1a, fnbp4, fndc10, focad, foxn3, foxp2, foxq2, fscn1a, fscn1b, fstl5, ftsj1, fundc1, fut9a, g3bp2a, g3bp2b, gabrb4, gal3st4, galntl6, gap43, gatad1, gbp4, gcat, gcsha, get3, gfm1, ggctb, gins2, gldn, gle1, glra3, glrba, glrx3, gmfb, gmpr2, gnao1b, gnb2, gnb3a, gng13b, gngt2a, gngt2b, gphnb, gpm6ba, gpr85, grcc10, gria2b, gria4a, grin1b, grin2ab, gsk3ba, gsnb, gstm.3, gtf2a2, gtf2h2, gtf2h5, h2az2a, h2az2b, hacd3, harbi1, haus1, hce2l2, hdac1, hdac8, hdgfl2, hdhd2, hexim1, hirip3, hm13, hmga1a, hmga1b, hmgb1a, hmgcs1, hmgn3, hnmt, hnrnpa0b, hnrnpa1b, hnrnpaba, hnrnpca, hnrnpl2, hnrnpua (PMID 39104825)
- hnrnpub, hnrpkl, hook1, hs3st4, hsbp1b, hsd17b12b, hsd17b7, hspa14, hspa4l, hspb6, htr5ab, htra1a, htra4, hyou1, hypk, ift172, ift20, igfbp2a, igfn1.3, igsf21a, igsf21b, il16, ilf2, ilf3a, ilf3b, impa1, impdh1b, ing5b, inip, insyn1, ints10, ints15, ints6, ipo9, iqsec3b, irx6a, isl1a, isl2b, itga10, itm2ca, jagn1a, jpt1b, kalrnb, kcnip1b, kctd1, kctd15a, kdelr2a, khdrbs1a, khdrbs2, khdrbs3, kiaa1549la, kif26bb, KIF3C, kif3cb, kifap3b, klhl14, klhl17, kpna1, kpna2, krt15, krtcap2, kyat1, l2hgdh, l3mbtl2, lactbl1a, larp7, lcmt1, ldb2b, lemd1, leo1, letm1, lgals3a, lhx4, lin7c, lipt1, llph, lman1, lman2lb, lmo1, lratb.2, lratd1, lrpap1, lrrc20, lsm3, lsm5, lsm7, lsm8, luc7l3, ly6pge, lypla2, lyrm9, lyz, mag, magoh, maip1, maneal, maoa, map3k7, mapk10, mapre1b, maptb, marcksa, marcksb, matn1, matr3l1.2, mb, mbd1a, mboat7, mcm2, mcm3, mcm6, mcts1, mdga2a, med18, memo1, mepceb, metap2a, mettl2a, mettl3, mffb, mfge8a, mgrn1b, mid1ip1b, mif, mipb, mir457b, mkrn2, mpped1, mrap2a, mrasb, mrm1, mrpl1, mrpl28, mrpl48, mrps18c, mrps22, msantd1, msh2, msi2a, mstnb, mta2, mtap, mtdhb, mtmr11, muc5.1, muc5.2, mustn1a, mvda, mybpc1, mybpha (PMID 39104825)
- myef2, myh11a, myh14, myhb, myhz1.1l, myl12.1, myl6, mylk4a, mylkb, myo10l1, myo5ab, myripb, myt1la, mzt1, mzt2b, naa25, naa30, naa38, naa40, nae1, nansa, nasp, nat14, nat9, naxe, ncbp2, mt-nd4l, mt-nd6, ndc1, ndnl2, ndufab1b, ndufb6, ndufc1, ndufc2, necab2, nedd8, negr1, nelfb, neurod1, neurod2, neurod6a, neurod6b, nfixb, nhp2, nipblb, nit2, nlgn4xa, nmt1a, nol4la, nom1, nomo, nono, nop16, npm3, nptna, nr4a2a, nr4a2b, nsfa, nsl1, nsun5, ntng1a, nucks1a, nucks1b, nudcd1, nudcd2, nudt14, nudt9, nup107, nup153, nup155, nup42, nup50, nup88, nup93, nutf2, nwd2, nxph2b, ocrl, olfm1b, olfm2a, olfm3a, olfml3b, opn1lw2, opn1sw1, opn6a, oscp1b, osgep, ost4, ostc, otub1b, otulina, oxt, p2ry2.1, p4hb, pabpn1, pals1b, pan2, park7, parp1, pax10, pbrm1, pcare1, pcbp3, pcdh11, pcdh1g12, pcdh8.1, pcp4a, pcp4l1, pcyox1l, pdap1a, pdcd10a, pdcd2l, pdcd5, pdcl, pde6gb, pdgfrl, pdia3, pdia7, pdia8, pebp1, pef1, pelo, pes1, pex5, pfdn6, pfkfb4b, pgd, pgls, pgm3, pgp, pgrmc1, phactr3a, phactr3b, phax, phf5a, phospho2, phyhipla, pi4k2b, pias4a, pigm, pigs, pitpnbl, plaa, plac8.1, plpp5, plppr3b, plppr4a, pnp4a, pola2, polb (PMID 39104825)
- pold1, pold3, pold4, poldip2, polr2b, polr2d, polr2f, polr2h, polr2i, polr2l, pom121, pomgnt1, postna, pou4f2, pou4f3, pou6f2, ppa2, ppfia3, ppih, ppm1db, ppm1g, ppp1r11, ppp1r14c, ppp1r17, ppp1r3b, ppp2cb, ppp2r1bb, ppp4r2a, ppp5c, ppt1, prdm8a, prdm8b, prdx4, prkacab, prmt1, prmt5, prmt9, prom1b, prpf19, prr35, prss1, psip1a, psma2a, psma2b, psma3, psma6a, psma6b, psma8, psmb6, psmb7, psmc3, psmc4, psmc5, psmc6, psmd10, psmd11b, psmd12, psmd14, psmd4b, psmd6, psme1, psme3, psmg1, psmg4, ptgr1.1, ptmab, ptp4a2a, ptpn23a, ptrhd1, pwp2h, pygo2, rab11ba, rab13, rab14, rab1bb, rab35a, rab3c, rab41, rab5if, rab6bb, rabep1, rabif, rabl6b, rac3a, rad51, radil, rae1, ralaa, ranbp1, ranbp3b, rap1ab, rap1gds1, rasgrf2a, rassf5, rbbp7, rbm12bb, rbm38, rbm4.2, rbm42, rbm4.3, rbm8a, rbmx, rbpms2a, rbpms2b, rbx1, rcc2, rcn1, rcn3, rcvrn2, rcvrna, rdh1, rdh12, rdh8a, rem1, rem2, rgs12a, rgs20, rgs7a, rgs7bpa, rhoac, rhoq, ric3a, rimbp2a, rlbp1a, rln3a, rmi2, rnaseh2b, rnd1a, rnf123, rnf7, rnpep, rorab, rpa1, rpa2, rpa3, rpgrip1, rpn1, rps6ka1, rs1a, rtraf, ruvbl2, rwdd1, rax, rybpa, s100a10a, s100s, sae1, safb, sagb, samd13 (PMID 39104825)
- samsn1a, sap130b, sar1b, scamp5b, scarb2a, sccpdha.1, scdb, scfd1, scinla, scn4bb, scocb, scrn2, sdf2l1, sdhaf4, sec11a, sec13, sec22a, sec22bb, sec31a, sec63, sel1l, selenof, selenom, mien1, sem1, senp3a, senp3b, sephs1, sephs3, septin15, septin8b, seraf, serpine3, serpinf1, setb, sf3a2, sf3a3, sf3b4, sf3b6, sgo2, sh3bgrl, sh3bgrl3, sh3bp5lb, sh3gl2a, sh3glb2b, shisa7b, sigmar1, sike1, slc22a16, slc2a2, slc35b1, slc35b2, slc36a4, slc37a4b, slc52a2, slc6a5, slc9a6b, slf2, slirp, slitrk4, smarcad1b, rexo2, smim13, smkr1, sms, snap25b, snap91b, snrnp70, snrpa, snrpa1, snrpb, snrpb2, snrpc, snrpd2, snrpd3l, snrpe, snrpf, sod1, sos2, sox12, sp5l, spink4, spon2b, spout1, spring1, sqlea, srgap1b, sri, srm, srp19, srpk1b, srrt, srsf1a, srsf2a, srsf3b, ss18l2, ssb, ssbp1, ssh1b, ssr4, ssrp1a, sst6.2, stim2a, stm, stt3b, stxbp1b, sub1a, sub1b, sumf2, sumo3b, sv2ba, sv2bb, syn2a, sypb, syt3, syt5b, syt9a, taf10, taf13, taf15, taf7, tbc1d10b, tbc1d12b, tbc1d24, tbca, tbl2, tbx2a, llcp, tdp2b, tdrd15, tent5c, tfap2b, tfap2e, tfdp1a, tgfbi, thbs4a, them4, thoc6, thrb, tia1, tia1l, timm13, timm8b, tm7sf2, tm9sf5, tmco1, tmco6, tmed10, tmed2, tmed3, tmed9 (PMID 39104825)
- tmem107l, tmem160, tmem161b, tmem167b, tmem178bb, tmem183a, tmem244, tmem260, tmem68, tmem97, tmprss4b, tmsb2, tmtc1, tmtc4, tmx3a, tmx4, tnnc2.1, tnni1d, tnni2a.2, tnni2b.2, tnnt2c, tnr, tnxba, tomm20a, tomm40, tomm40l, top1a, tox4a, tp53rk, trappc1, trappc14, trappc6bl, triap1, trip4, trir, trmt10a, trmt112, trmt13, tsn, tspan12, tssc4, tstd1, ttbk2b, ttc39c, ttll4, ttll7, tuba2, tubg1, tubgcp4, tubgcp6, tufm, tulp1a, tusc3, twf1b, txna, txndc12, txndc17, txndc5, txnipa, txnl4a, txnrd3, uba3, uba5, ubac1, ube2c, ube2d1b, ube2d2l, ube2f, ube2g1a, ube2ia, ube2l3a, ube2na, ube2nb, ube2t, ube2v2, ubiad1, ublcp1, ubn1, ubr7, uchl3, uck2a, ucp2, ufc1, ufd1l, ufm1, uggt1, uhrf1, unc119a2, unc13a, unc45a, uox, uqcc6, usp14, usp4, usp49, usp5, vil1, vipas39, vit, vmp1, vps45, vps53, vsnl1a, vsx1, wasa, wdr55, wdr82, wdr83, wdr83os, wtap, xrcc5, ywhae2, ywhah, ywhaqa, zbtb41, zc3h13, zc3h15, zc4h2, zcchc17, zdhhc13, zdhhc14, zdhhc15b, zdhhc16a, zdhhc5a, zfpm2a, zfpm2b, zfr, zfx, zfyve9a, zmp:0000000662, zmpste24, znf207b, znf346, znf536, znf576.2, znf593, znrf1, zswim7, zw10, zwi (PMID 39104825)
- aass, abcf1, abhd16a, acadvl, acat1, aco2, acsbg2, acsf2, acsl1b, acta1a, acta1b, actb1, actn2b, actn3a, actn3b, adcy2b, adcyap1b, add2, adgrd2, adgrg1, adgrl3.1, adh8b, adss2l, aebp1b, aep1, agla, agr2, agrn, ahcy, ahnak, ahsa1a, aimp1b, ak1, akap8l, akr1b1.1, alas2, aldh2.1, aldh6a1, aldh9a1a.1, aldoab, alg2, alpk3a, alpk3b, alx4a, amd1, and1, ank1a, ank2a, ank2b, ank3a, antxr1c, anxa1c, anxa3a, aox5, ap1ar, ap2a1, ap2m1a, ap2m1b, ap3b2, apba2b, apex1, apoa1a, apoa1b, apoa2, apoa4a, apoa4b.1, apoba, apobb.1, apobb.2, apobec2a, apoc1, apoea, apoeb, apom, appb, aqp1a.1, aqp8b, arf2b, arf6b, arfip2a, arhgef10lb, ark2ca, arl6ip5a, arl8a, arpc1a, arpc3, arvcfb, arxa, ascl1a, atic, atox1, atp1a1a.2, atp1a1a.3, atp1a1a.4, atp1a1b, atp1a2a, atp1a3a, atp1b1b, atp2b3a, atp2b3b, atp5f1b, atp5f1c, atp5f1d, atp5f1e, atp5f1a, atp5if1a, atp5if1b, atp5mg, atp5mc1, atp5mc3a, atp5mc3b, atp5mk, atp5mea, atp5meb, atp5mf, atp5mj, atp5pb, atp5pd, atp5pf, atp5po, mt-atp6, atp6ap1a, atp6v0a1b, mt-atp8, atrx, bahcc1b, baz1b, bdh2, bhlhe22, bhlhe40, bin1b, bin2a, blvrb, brd2a, btbd6b, btbd8, bysl, c1qtnf9, c3a.1, c4b, c9, ca2, ca6, cacna1sb, cacng1a, calm2b, calm3a, calm3b, camk2b1, camkvb (PMID 31706782)
- cand1, canx, capgb, capn1, caprin1a, capza1a, capza1b, carmil2, casq1a, casq1b, casq2, casz1, cav1, cav3, cavin1a, cavin1b, cavin4a, cavin4b, cbfa2t3, cbx3b, ccdc12, ccdc124, ccdc50b, ccdc80, ccn2a, ccnd2a, cct3, cct6a, cd81a, cdca7l, cdh17, cdh5, cdk12, cdk13, cdon, cdr2l, cdv3, celf2, cfl1, cfl2, cfl1l, chadla, chchd10, chchd3a, chd4a, chd6, chga, chrnb1, cilp, cirbpa, ckma, ckmb, clcnk, clip3, clstn1, clstn3, cltcb, cluha, cmlc1, cmn, cmpk1, cmya5, cnmd, col11a1b, col11a2, col12a1a, col12a1b, col16a1, col28a2a, col2a1a, col2a1b, col4a4, col4a5, col5a3a, col5a3b, col6a1, col9a2, col9a3, comp, copb2, cops8, coro1cb, cotl1, cox17, mt-co2, mt-co3, cox4i1, cox5aa, cox5ba, cox6a1, cox6b2, cox6c, cox7a2a, cox7c, cox8a, CPLX2, cplx2a, crip2, cry1a, cryba1b, cryba1l1, cryba4, crybb1, crygn2, cse1l, cspg5a, csrnp3, ctdsp2, ctps1a, cux1a, cyc1, cycsb, cyp26b1, cyp4t8, mt-cyb, dab2ipb, dachd, dad1, dbi, dcn, dctn1b, dcun1d2a, ddx3xa, ddx5, ddx61, dennd2b, desma, dhrs7ca, dhx9, dicer1, dio3b, dla, dlb, dld, dlst, dlx1a, dmap1, dmd, dnah12, dnaja1, dnaja2a, dnajc2, dnajc4, dnajc7, dnajc9, dnm1a, dnmt3ab, dnmt3ba, dpp3, dpp9, dpy19l3 (PMID 31706782)
- dpysl3, drg1, dysf, ebf1a, ebf2, ebf3a, ecm2, efcc1, efemp2a, ehbp1l1a, ehbp1l1b, ehd1b, eif2s1b, eif2s2, eif4ebp2, eif4g1a, eif4g2a, eif4h, elavl1b, elavl3, elavl4, elovl2, elovl4a, emilin1a, eml1, eml2, emx1, en1a, en1b, enc1, eno2, eno3, eny2, eomesa, epb41b, epha3, epha4b, ephb2b, epyc, etf1b, etfb, etnppl, eya1, ezra, fabp1b.1, fabp3, fabp4a, fabp7a, fam117aa, fam13b, fam168a, FAM49A, fbl, fbxo25, fez1, fga, fgb, fgf13a, fgfbp3, fgfr3, fgg, fhod3a, fitm1l, fkbp10b, fkbp1aa, fkbp2, fkbp4, flna, flncb, fmoda, foxd1, foxg1a, foxj3, foxn4, foxp4, frem2a, frem3, fstb, ftcd, furinb, fut9d, fxr2, fxyd11, fxyd6l, fzd3a, g3bp1, gamt, gapdh, gcdha, gch2, gdi1, gdi2, gfap, gins1, gins4, gja2, gjb8, glrx, glsb, glud1b, gmps, gnao1a, gng3, gnl3, got1, gpm6aa, gpm6ab, gpt, grin2da, gspt1, gstp1.2, gstt1a, gtf2f2a, gusb, h3f3c, hacd1, hao1, hapln1a, has3, hbae1.2, hbae5, hbbe1.3, hbbe2, hdac9b, he1.1, hells, hemgn, her2, her4.1, hes6, hgs, hhatla, hhatlb, hint1, hjv, hmbsb, hmgb1b, hmgn2, hmgn6, hmgn7, hmx4, hnrnpa0a, hnrnpabb, hnrnph1l, hnrnpl, hoxa9a, hoxb2a, hoxb8a, hoxc13a, hoxc8a (PMID 31706782)
- hsd11b2, hsd17b10, hsp90aa1.1, hsp90b1, hspa4a, hspb8, hspb9, hspd1, hspe1, hspg2, icn, icn2, id4, idh2, idi1, igfn1.1, ino80, ins, insm1a, ip6k2a, ipo4, ipo7, irx3a, itchb, itgb1b.1, itgb4, itpa, jakmip2, jph1a, jph1b, jph2, kars1, kbtbd2, kdm6bb, kera, kif1aa, kif21a, kif26aa, klf1, klf7b, klhl40b, klhl41b, klhl43, kmt2cb, kpna3, krt1-19d, krt1-19e, krt18b, krt91, l1camb, lamb2, lamb4, larp1, larp4ab, lcorl, ldb3a, ldb3b, lims2, lipg, lmo2, lmo7b, lmod3, loxl3b, lrrc39, lrrc4.1, lrrn1, lsm4, lsm6, lzts1, mab21l1, mab21l2, mafaa, mafgb, malb, manf, map1aa, map1ab, map1b, map6b, mapre1a, marchf6, mat1a, mat2aa, mbd3b, mbnl2, mcf2l2, mcf2la, mcm5, mdh1aa, mdh1ab, mdh2, mdka, me3, mef2aa, mef2ca, mef2cb, mettl14, mettl21e, mfap3l, mibp2, mitfa, mki67, mllt11, mmp2, mogs, mpc2b, mrpl12, mrpl14, mrpl46, mrpl47, mrpl57, mrps23, msh6, msmp2, mtbl, mtfr1l, mtpn, mtss2b, muc13a, mustn1b, mxra5a, mybpc2b, mybpc3, mybphb, myh6, myh7, myh7bb, myh9b, myhz1.2, myhz2, myl1, myl10, myl7, mylpfa, mylpfb, mylz3, mymk, myo16, myo18aa, myo18ab, myo1cb, myom1a, myom1b, myom2a, myot, myoz1b, myoz2b, myt1a, myt1b, nabp1a (PMID 31706782)
- nacad, nap1l1, nap1l4a, naprt, nat16, aspnat, nav3, ncalda, ncam1a, ncam1b, mt-nd1, mt-nd2, mt-nd3, mt-nd4, mt-nd5, ndrg2, ndrg4, ndufa10, ndufa12, ndufa2, ndufa6, ndufa9a, ndufb3, ndufb4, ndufb5, ndufb7, ndufb8, ndufb9, ndufs1, ndufs7, ndufv3, neb, nefmb, nes, neurl2, neurod4, nexn, nfatc4, nfe2l3, ngfra, ngs, nme2b.1, nme2b.2, nme7, nmrk2, nnt, notch1b, npas1, npnta, nr2f1a, nr2f1b, nr2f2, nr2f5, nr5a2, nrap, nrarpb, nrxn1a, nsfl1c, nsg2, nt5c3a, ntmt1, nudc, nup133, nup210, oaz1b, obsl1a, oc90, ogdha, ogt.2, oip5-as1, opa1, os9, osbpl2a, otomp, otos2, p2rx3a, p2rx5, pa2g4a, pa2g4b, pabpc4, padi2, palm1a, palmda, papola, pax7a, pax7b, pbx1a, pbx3b, pbxip1a, pbxip1b, pccb, pcdh1g31, pcdh7b, pcloa, pcna, pcsk1nl, pdcd6ip, pdia4, pdia6, per1b, pfkpa, pfn2b, pfn2a, pgam2, pgm2, phb2a, phf21aa, phox2bb, picalmb, pik3c3, pik3r3b, pikfyve, pim1, pin4, pitpnb, pitrm1, pkd1a, pkd1b, PKN2, plch1, pld1a, pleca, plekhh1, plg, plp1a, plpp7a, pls3, plxna1a, plxna4, pmela, pmp22a, pmp22b, pnisr, podxl, pogzb, polr2eb, pomp, popdc2, postnb, pou3f1, pou3f2b, pou3f3a, pou3f3b, pou4f1, ppa1b, ppiaa, ppiab, ppib, ppip5k1a, ppp1r10 (PMID 31706782)
- ppp1r14ba, ppp1r14bb, ppp1r1b, ppp2r2ab, ppp2r5cb, ppp3ca, ppp6r3, ppwd1, prdm12b, prdm16, prdx1, prdx2, prdx3, prdx5, prkag3a, prkcbp1l, prkg1a, prnprs3, proca1, prpf39, prr14, prr33, prss35, prtgb, prx, psma1, psma4, psma5, psmb1, psmb2, psmb3, psmb4, psmb5, psmc1a, psmc1b, psmc2, psmd1, psmd11a, psmd13, psmd3, psmd4a, psmd7, psmd8, ptbp1a, ptges3b, ptmaa, ptp4a1, ptpn5, ptprna, ptprua, ptprz1a, pvalb1, pvalb2, pvalb3, pvalb4, pvalb9, pygma, pygmb, qdpra, rab11a, rab1ab, rab2a, rab3ip, rabl6a, rac3b, rack1, rad23ab, rai14, ralgps2, rangap1b, raph1a, rasip1, rasl11a, rbbp4, rbfox1, rbfox1l, rbfox3a, rbm12, rbp4, rbp5, rc3h1b, reep1, reep5, relt, retsat.2, rev3l, rfc1, rgn, rgs6, rhag, rhd, rhoab, rin3, rnasel3, rnf11b, rnf145a, rnls, robo2, rpl10, rpl10a, rpl11, rpl12, rpl13a, rpl19, rpl22l1, rpl23, rpl28, rpl31, rpl35, rpl39, rpl5b, rpl7a, rpl8, rplp0, rplp1, rps10, rps11, rps13, rps15a, rps16, rps19, rps2, rps20, rps29, rps3, rps4x, rps5, rps7, rpz5, rrbp1a, rrm1, rtn2a, rtn2b, rtn4a, runx1t1, ruvbl1, rx1, ryr1a, ryr1b, ryr3, s100a10b, s100a11, s100t, sacs, sall3b, sap30bp, sart1, sash1b, sat1a.1, sat1a.2 (PMID 31706782)
- scrt1a, scrt2, sdhdb, sec22ba, selenop, selenow1, sema4ba, serpina1l, serpinb14, sertad4, setd3, sez6l2, sgca, sgcd, sgcg, sh2d3ca, sh3bgr, she, shtn3, skp1, slc17a6b, slc1a2b, slc1a3a, slc24a3, slc25a24, slc25a3b, slc25a4, slc25a55a, slc29a1b, slc2a15b, slc2a3a, slc32a1, slc35f6, slc39a7, slc40a1, slc43a1b, slc44a5b, slc45a2, slc4a1a, slc4a2a, slc4a4b, slc6a1b, slc6a8, slc6a9, slc8a1a, slc8a3, smarca5, smarcad1a, smarcc2, smdt1b, smg5, smim15, smpx, smtnl1, smyd1a, smyd1b, smyd2a, smyd2b, smyhc1, smyhc2, snap25a, snap91a, sncb, sncga, snorc, snrpg, snx12, snx1a, snx3, sox13, sox19a, sox4a, sox6, sparc, spata13, spegb, spock3, spon1b, sptb, srcap, srlb, srpk3, srsf3a, st8sia1, st8sia6, stab2, stac3, stau1, stip1, stk17a, stk17b, stmn1a, stmn1b, stmn2a, stmn2b, stmn3, stx1b, stxbp1a, sucla2, suclg1, supt16h, susd5, sv2a, svila, synpo2la, synpo2lb, sypl2a, syt11a, syt1a, syt2a, syt4, tac1, taf5, taok1b, tbx15, tdg.1, tek, tes, tescb, tet2, tex261, tfa, tgm2a, thop1, thsd7aa, timm10, tlx3b, tma7, tmed4, tmem161a, tmem163a, tmem178bb, tmem186, tmem229b, tmem258, tmem35a, tmem38a, tmem47, tmod4, tmpoa, tmpob, tmsb, tmsb1, tmx2a, tncb, tnca, tnfrsfa, tnfsf10l, tnika, tnn (PMID 31706782)
- tnnc1b, tnnc2.2, tnni1b, tnni1c, tnni2a.4, tnni2b.1, tnni4b.2, tnnt2a, tnnt2d, tnnt2e, tnnt3a, tnnt3b, tnrc6c1, tns1b, tomm5, tomm6, top2b, tp53, tpma, trap1, trdn, tril, trim101, trim63a, trim63b, trpv6, tshz1, tspan2a, ttc19, ttf2, ttn.1, ttn.2, ttyh3b, tuba1a, tuba1b, tuba1c, tuba5, tuba8l3, tuba8l4, tubb2b, tubb4bb, tubb4bl, tubb5, twf2, txlnba, txlnbb, txna, tyms, tyrp1a, tyrp1b, uba1, ube2d4, ube2kb, ube2l3b, ube3a, ubtfl, ubxn1, ucmab, uggt2, unc119b, unc45b, uqcr10, uqcrc1, uqcrfs1, uqcrh, uqcrq, urod, usp10, usp13, usp19, usp28, usp2a, usp9, utp20, vamp1a, vamp2, vasna, vat1, vax1, vcanb, vcp, vdac2, vdac3, vegfab, vim, vps11, vps25, vsx2, vtna, vtnb, vwde, wdr33, wdr41, wfdc1, wfikkn1, wnk1a, wnt7aa, xirp2b, ylpm1, ywhaba, ywhabb, ywhabl, ywhag2, zbtb16a, zbtb4, zfand4, zfhx3b, zfhx4, zic4, zmp:0000000760, znf1035, znf106a, znf106b, znf296, znf469, zzef1 (PMID 31706782)

Perfluorooctanesulfonamide results in increased expression of mRNA:
- aamp, aars1, abca1a, abca3b, abcb5, abcb9, abcc2, abcc6b.2, abhd4, abhd6a, ablim1b, ablim2, abraa, abrab, acap1, acot16, acsl2, actb2, acte1, acvr2aa, adam12b, adam8a, adcy6b, adgre10, adgrf6, adgrv1, adh5, adi1, adma, afap1l1b, aff4, afg3l1, agbl1, agfg2, ahcy, aimp1b, aimp2, ak2, ak4, akap13b, alcama, aldh1l2, alkbh5, alms1, alpk2, alpk3a, als2b, amdhd2, amotl1, amotl2a, angpt2a, ankrd12, ankrd22, ankrd9, anks3, anxa2a, aopep, ap3b1a, ap3d1, apodb, aqp1a.1, arg2, arhgap21b, arhgap29b, arhgap46a, arhgap5, arhgef1, arhgef18a, ark2ca, arl4cb, arpp21, arrdc2, arvcfb, asb2a.1, asb6, ascl1a, ascl1b, asns, aspg, atf1, atf3, atf4a, atf4b, atf5a, atf5b, atf7a, atoh7, atoh8, atp1a1a.2, atp1a1a.4, atp1b1b, atp1b3a, atp6v0a1a, atp6v0ca, atp6v0e1, atp6v1b2a, atp6v1c1b, atp6v1h, atp8b3, aup1, aurkb, auts2a, axin2, bach1b, bag3, bahcc1b, bambia, barx1, baz2ba, bcar1, bcat1, bcl11ab, bcl6ab, bcor, bdnf, bhlhe40, bhlhe41, bicc2, bicral, birc2, bloc1s1, bloc1s6, bnip3lb, boc, brdt, brf1a, bri3, bscl2l, btf3, btg1, btg2, buc2l, c1qtnf12, cachd1, cacng6b, calcoco1a, camk2a, cant1a, caprin2, cars1, caska, casp9, caspb, casq1b, cavin2b, cbx7a, cc2d1b, ccdc120b, ccdc141, ccdc22 (PMID 39104825)
